L-proline biosynthesis in Haemophilus influenzae (strain PittGG)

Class: Amino-acid biosynthesis

Sub-pathway: L-glutamate 5-semialdehyde from L-glutamate
Step 1 of 2: Glutamate 5-kinase, gene proB (CGSHiGG_08060), UniProt A5UI44, EC 2.7.2.11
  L-glutamate + ATP = L-glutamyl 5-phosphate + ADP [RHEA:14877]
  Location: Cytoplasm
  Function: Catalyzes the transfer of a phosphate group to glutamate to form L-glutamate 5-phosphate.
  Evidence for the pathway: by sequence model
Step 2 of 2: Gamma-glutamyl phosphate reductase, gene proA (CGSHiGG_01815), UniProt A5UF66, EC 1.2.1.41
  L-glutamate 5-semialdehyde + phosphate + NADP(+) = L-glutamyl 5-phosphate + NADPH + H(+) [RHEA:19541]
  Location: Cytoplasm
  Function: Catalyzes the NADPH-dependent reduction of L-glutamate 5-phosphate into L-glutamate 5-semialdehyde and phosphate. The product spontaneously undergoes cyclization to form 1-pyrroline-5-carboxylate.
  Evidence for the pathway: by sequence model
